chorismate biosynthesis

Organism: Saccharomyces cerevisiae S288C
Source: YeastCyc 27.5

Reaction steps:
[3-dehydroquinate biosynthesis I]
1. phosphoenolpyruvate + D-erythrose 4-phosphate + H2O => 3-deoxy-D-arabino-heptulosonate 7-phosphate + phosphate (EC 2.5.1.54; DAHPSYN-RXN)
   enzyme: 3-deoxy-7-phosphoheptulonate synthase, encoded by ARO4 (YBR249C)
   enzyme: 3-deoxy-D-arabine-heptulosonate-7-phosphate synthase, encoded by ARO3 (YDR035W)
2. 3-deoxy-D-arabino-heptulosonate 7-phosphate => phosphate + 3-dehydroquinate (EC 4.2.3.4; 3-DEHYDROQUINATE-SYNTHASE-RXN)
   enzyme: 3-dehydroquinate synthase, encoded by ARO1 (YDR127W); evidence: experimental, PMID 6355828
[chorismate biosynthesis from 3-dehydroquinate]
3. 3-dehydroquinate => H2O + 3-dehydroshikimate (EC 4.2.1.10; 3-DEHYDROQUINATE-DEHYDRATASE-RXN)
   enzyme: 3-dehydroquinate dehydratase, encoded by ARO1 (YDR127W); evidence: experimental, PMID 6355828
4. H+ + 3-dehydroshikimate + NADPH => NADP+ + shikimate (EC 1.1.1.25; SHIKIMATE-5-DEHYDROGENASE-RXN)
   enzyme: shikimate dehydrogenase, encoded by ARO1 (YDR127W); evidence: experimental, PMID 6355828
5. shikimate + ATP => H+ + shikimate 3-phosphate + ADP (EC 2.7.1.71; SHIKIMATE-KINASE-RXN)
   enzyme: shikimate kinase, encoded by ARO1 (YDR127W); evidence: experimental, PMID 6355828
6. shikimate 3-phosphate + phosphoenolpyruvate => 5-enolpyruvoyl-shikimate 3-phosphate + phosphate (EC 2.5.1.19; 2.5.1.19-RXN)
   enzyme: 3-phosphoshikimate 1-carboxyvinyltransferase, encoded by ARO1 (YDR127W); evidence: experimental, PMID 6355828
7. 5-enolpyruvoyl-shikimate 3-phosphate => phosphate + chorismate (EC 4.2.3.5; CHORISMATE-SYNTHASE-RXN)
   enzyme: chorismate synthase, encoded by ARO2 (YGL148W)

Genes (4): ARO4, ARO3, ARO1, ARO2

Identifier: ARO-PWY
Synonyms: aromatic amino acid biosynthesis; shikimate pathway
Pathway class: Chorismate Biosynthesis
Part of: superpathway of chorismate metabolism
Sub-pathways: 3-dehydroquinate biosynthesis I; chorismate biosynthesis from 3-dehydroquinate
Linked pathways: chorismate -> 4-aminobenzoate biosynthesis -> L-phenylalanine biosynthesis I -> L-tryptophan biosynthesis -> tyrosine biosynthesis; phosphoenolpyruvate -> gluconeogenesis -> glycolysis
Evidence: author statement, computational
References: PMID 1943992

Summary:
Chorismate, an intermediate in the synthesis of the aromatic amino acids and the vitamins, p-aminobenzoate and p-hydroxybenzoate, is synthesized by the shikimate pathway. The shikimate pathway has been found to be common to all eukaryotes and prokaryotes studied thus far (as reported in [PMID 1943992]).

In Saccharomyces cerevisiae the initial step is catalyzed by two deoxy-D-arabino-heptulosonate-7-phosphate (DAHP) synthase isoenzymes, one of which (ARO3) is feedback inhibited by phenylalanine, and the other (ARO4) by tyrosine [PMID 1943992]. Both DAHP isoenzymes are derepressed by amino acid starvation (general control of amino acid biosynthesis) [PMID 2906401].

The 5 subsequent reactions are catalyzed by a single pentafunctional enzyme, ARO1 [PMID 1943992, 2825635]. This enzyme is a mosaic of five monofunctional domains, each of which corresponding to one of five separate monofunctional Escherichia coli enzymes [PMID 1943992, 2825635].

The last step of chorismate biosynthesis, before the pathway branches to synthesize different terminal products, is catalyzed by ARO2 [PMID 1943992].
